mcalpain and friends in cell motility

Organism: Homo sapiens
Source: BioCarta (as imported by the Pathway Interaction Database) mcalpainpathway

Outcomes:
- cell migration: positive regulators: Paxillin/FAK/Talin/MLC(+)/Integrin-alpha/Integrin-beta/ECM

Steps (the source gives no order; links and order are inferred where one step's product is used by another):

Reaction 1: Complex assembly
Reaction: EGF [extracellular region] + ERBB1 (EGFR) => EGF/EGF-R
Where:
  EGF/EGF-R = complex of EGF, ERBB1 (EGFR)
Leads to: step 2

Reaction 2
Reaction: SHC/GRB2/SOS-1 => SHC/GRB2/SOS-1 {active}
Enzyme or catalyst: EGF/EGF-R
Where:
  SHC/GRB2/SOS-1 = complex of GRB2, SHC (SHC1), Sos1
  SHC/GRB2/SOS-1 {active} = complex of GRB2, SHC (SHC1), Sos1
Leads to: step 3

Reaction 3
Reaction: RAS (HRAS) + gtp => RAS (HRAS) {active} + guanosine diphosphate
Enzyme or catalyst: SHC/GRB2/SOS-1 {active}
Leads to: step 4

Reaction 4
Reaction: RAC1 => RAC1 {active}
Enzyme or catalyst: RAS (HRAS) {active}
Leads to: step 5, cell migration

Reaction 5
Reaction: MEK2 (MAP2K2) + MEK1 (MAP2K1) => MEK1 (MAP2K1) {active} + MEK2 (MAP2K2) {active}
Enzyme or catalyst: RAC1 {active}
Leads to: step 6

Reaction 6
Reaction: ERK1 (MAPK3) + ERK2 (MAPK1) => ERK1 (MAPK3) {active} [cytoplasm] + ERK2 (MAPK1) {active} [cytoplasm]
Enzyme or catalyst: MEK1 (MAP2K1) {active} | MEK2 (MAP2K2) {active}
Leads to: step 7, step 9

Reaction 7
Reaction: smooth-muscle-myosin-light-chain kinase (MYLK) => smooth-muscle-myosin-light-chain kinase (MYLK) {active}
Enzyme or catalyst: ERK1 (MAPK3) {active} [cytoplasm] | ERK2 (MAPK1) {active} [cytoplasm]
Leads to: step 8

Reaction 8
Reaction: Paxillin/FAK/Talin/MLC/Integrin-alpha/Integrin-beta/ECM => Paxillin/FAK/Talin/MLC(+)/Integrin-alpha/Integrin-beta/ECM
Enzyme or catalyst: smooth-muscle-myosin-light-chain kinase (MYLK) {active}
Where:
  Paxillin/FAK/Talin/MLC/Integrin-alpha/Integrin-beta/ECM = complex of FAK (PTK2), Talin (TLN1), Paxillin (PXN), MLC (MLC1), Integrin-beta (ITGB1), Integrin-alpha (ITGA1), ECM
  ECM = any of Laminin, Collagen, Fibronectin
  Laminin = any of laminin alpha 1 (LAMA1), laminin gamma 3 (LAMC3), laminin alpha 2 (LAMA2), laminin beta 1 (LAMB1), laminin gamma 1 (LAMC1), laminin beta 2 (LAMB2), laminin alpha 4 (LAMA4), laminin alpha 5 (LAMA5), laminin gamma 2 (LAMC2), laminin beta 3 (LAMB3), laminin alpha 3 (LAMA3)
  Paxillin/FAK/Talin/MLC(+)/Integrin-alpha/Integrin-beta/ECM = complex of FAK (PTK2), Talin (TLN1), Paxillin (PXN), Integrin-beta (ITGB1), Integrin-alpha (ITGA1), MLC (MLC1) {active}, ECM
Leads to: step 10, cell migration

Reaction 9
Reaction: Calpain2 => Calpain2 {active}
Enzyme or catalyst: ERK1 (MAPK3) {active} [cytoplasm] | ERK2 (MAPK1) {active} [cytoplasm]
Where:
  Calpain2 = complex of calpain small subunit 1 (CAPNS1), calpain 2 (m/II) large subunit (CAPN2)
  Calpain2 {active} = complex of calpain small subunit 1 (CAPNS1), calpain 2 (m/II) large subunit (CAPN2)
Leads to: step 10

Reaction 10: Complex assembly
Reaction: Paxillin/FAK/Talin/MLC(+)/Integrin-alpha/Integrin-beta/ECM => Talin (cleaved) + Paxillin (cleaved) + FAK (cleaved) + MLC (MLC1) {active} + Integrin-alpha/Integrin-beta/ECM
Enzyme or catalyst: Calpain2 {active}
Inhibited by: PKA {active} | Calpastatin (CAST) {active}
Where:
  Integrin-alpha/Integrin-beta/ECM = complex of Integrin-beta (ITGB1), Integrin-alpha (ITGA1), ECM
  PKA {active} = complex of PKA regulatory type II alpha (PRKAR2A), PKA regulatory type II beta (PRKAR2B), PKA catalytic gamma (PRKACG), PKA regulatory type I alpha (PRKAR1A), PKA catalytic beta (PRKACB), PKA regulatory type I beta (PRKAR1B)

Reaction 11: Transport
Reaction: calcium [extracellular region] => calcium [cytoplasm]
Leads to: step 12

Reaction 12
Reaction: Calpain1 => Calpain1 {active}
Enzyme or catalyst: calcium [cytoplasm]
Where:
  Calpain1 = complex of calpain 1 (mu/I) large subunit (CAPN1), calpain small subunit 1 (CAPNS1)
  Calpain1 {active} = complex of calpain 1 (mu/I) large subunit (CAPN1), calpain small subunit 1 (CAPNS1)
Leads to: step 15, step 13

Reaction 13
Reaction: Ezrin => Ezrin {active}
Enzyme or catalyst: Calpain1 {active}
Leads to: step 14

Reaction 14: Complex assembly
Reaction: Paxillin/FAK/Talin/Actin/Integrin-alpha/Integrin-beta/ECM => Talin (cleaved) + Paxillin (cleaved) + FAK (cleaved) + Actin (ACTA1) + Integrin-alpha/Integrin-beta/ECM
Enzyme or catalyst: Ezrin {active}
Inhibited by: Calpastatin (CAST) {active}
Where:
  Paxillin/FAK/Talin/Actin/Integrin-alpha/Integrin-beta/ECM = complex of FAK (PTK2), Talin (TLN1), Paxillin (PXN), Integrin-beta (ITGB1), Integrin-alpha (ITGA1), Actin (ACTA1), ECM

Reaction 15: Complex assembly
Reaction: Paxillin/FAK/Talin/Actin/Integrin-alpha/Integrin-beta/ECM => Talin (cleaved) + Paxillin (cleaved) + FAK (cleaved) + Actin (ACTA1) + Integrin-alpha/Integrin-beta/ECM
Enzyme or catalyst: Calpain1 {active}
Inhibited by: Calpastatin (CAST) {active}

Participating genes (41): ACTA1, CAPN1, CAPN2, CAPNS1, CAST, EGF, EGFR, EZR, GRB2, HRAS, ITGA1, ITGB1, LAMA1, LAMA2, LAMA3, LAMA4, LAMA5, LAMB1, LAMB2, LAMB3, LAMC1, LAMC2, LAMC3, MAP2K1, MAP2K2, MAPK1, MAPK3, MLC1, MYLK, PRKACB, PRKACG, PRKAR1A, PRKAR1B, PRKAR2A, PRKAR2B, PTK2, PXN, RAC1, SHC1, SOS1, TLN1